asphd1 (ZFIN:ZDB-GENE-091204-62)
GO-CAM causal activity model. Organism: Danio rerio.

Annotated activities:
- asphd1 acts causally upstream of or within brain development [PMID 22566537]